Organism: Mus musculus
Assembly: Homotrimer

Components:
1. Smad2 (SMAD family member 2, UniProt Q62432), 3 copies

Evidence: biological system reconstruction evidence based on orthology evidence used in manual assertion (ECO:0005544)
References: PMID 16322555

Complex: SMAD2 homotrimer
Complex Portal accession: CPX-13

In the absence of Smad4, R-Smad phosphorylation results in homotrimerization, however, this complex does not appear to import into the nucleus and is assumed to be transcriptionally inactive.

Properties: The R-Smad homotrimer is stabilized by the interaction between phosphoserine residues of the C-terminal tail and positively charged residues in an adjacent subunit, as well as through extensive hydrogen bonds and van der Waals contacts at the conserved trimer interface.

Gene Ontology: homomeric SMAD protein complex (GO:0071142)